MNXR147312: lactoyl-CoA:propanoate CoA-transferase

Reaction: propanoate + (S)-lactoyl-CoA = propanoyl-CoA + (S)-lactate
Mass and charge balanced.
Compounds:
- propanoate (MNXM1094052; chebi:17272), C3H5O2, charge -1, SMILES CCC(=O)[O-]
- (S)-lactoyl-CoA (MNXM726795; chebi:231528), C24H36N7O18P3S, charge -4, SMILES C[C@H](O)C(=O)SCCNC(=O)CCNC(=O)[C@H](O)C(C)(C)COP(=O)([O-])OP(=O)([O-])OC[C@H]1O[C@@H](N2C=NC3=C2N=CN=C3N)[C@H](O)[C@@H]1OP(=O)([O-])[O-]
- propanoyl-CoA (MNXM1364266; chebi:57392), C24H36N7O17P3S, charge -4, SMILES CCC(=O)SCCNC(=O)CCNC(=O)[C@H](O)C(C)(C)COP(=O)([O-])OP(=O)([O-])OC[C@H]1O[C@@H](N2C=NC3=C2N=CN=C3N)[C@H](O)[C@@H]1OP(=O)([O-])[O-]
- (S)-lactate (MNXM1371363; chebi:16651), C3H5O3, charge -1, SMILES C[C@H](O)C(=O)[O-]
EC numbers: 2.8.3.-; 2.8.3.1 (propionate CoA-transferase)

The same reaction in each source database:
- MetaCyc PROPIONLACT-RXN: propanoyl-CoA + (S)-lactate = propanoate + (S)-lactoyl-CoA
- ModelSEED rxn01056 (lactoyl-CoA:propanoate CoA-transferase; R01449): Propionate + Lactoyl-CoA = Propionyl-CoA + L-Lactate
